Hydroxychlorobactene (cpd14640) in ModelSEED biochemistry

formula C40H54O, charge 0, mass 550.0; SMILES CC(/C=C/C=C(C)/C=C/C=C(\C)CCCC(C)(C)O)=C\C=C\C=C(C)\C=C\C=C(C)\C=C\c1c(C)ccc(C)c1C; InChIKey RIDGLTKNIODKLC-YWCRMUQNSA-N

Synonyms: 1-hydroxychlorobactene

KEGG C15911; MetaCyc CPD-20627

Formed in:
- H2O + Chlorobactene <=> Hydroxychlorobactene (rxn07374, EC 4.2.1.131)
Consumed in:
- Hydroxychlorobactene => Hydroxychlorobactene glucoside (rxn07375)
- UDP-glucose + Hydroxychlorobactene <=> UDP + H+ + Hydroxychlorobactene glucoside (rxn45011, EC 2.4.1.M32)